Pathway figure: Farnesoid X receptor–Acting through bile acids to treat metabolic disorders
Paper: Farnesoid X receptor–Acting through bile acids to treat metabolic disorders. Yanqiao Zhang. Drugs Future. ;35(8):635-642. PMC3899934, F1
Text mining of the figure suggests these Mus musculus genes: Cyp7a1, oh, Cyp8b1

Caption: Bile acids, the endogenous ligands for FXR, are end products of cholesterol catabolism. Cholesterol 7α-hydroxylase (CYP7A1) is the rate-limiting enzyme of the neutral pathway of bile acid synthesis, which converts cholesterol to CDCA. Sterol 12α-hydroxylase (CYP8B1) converts CDCA to CA. 6-ECDCA is modified from CDCA and is a synthetic FXR agonist. CDCA, CA and 6-ECDCA are steroidal FXR ligands. Nonsteroidal FXR ligands include GW4064, fexaramine and WAY-362450 (XL335). Endogenous FXR ligands and synthetic FXR ligands are indicated in red and blue, respectively.
